MNXR157270: Long-chain acyl-CoA synthetase (16:4(6Z,9Z,12Z,15Z))

Reaction: (6Z,9Z,12Z,15Z)-hexadecatetraenoyl-CoA (C16:4) + diphosphate + AMP = (6Z,9Z,12Z,15Z)-hexadecatetraenoate (C16:4) + ATP + CoA
Not balanced or not checked.

The same reaction in each source database:
- BiGG FACOAL_164_6Z9Z12Z15Z_c (Long-chain acyl-CoA synthetase (16:4(6Z,9Z,12Z,15Z))): AMP C10H12N5O7P + Diphosphate + (6Z,9Z,12Z,15Z)-hexadecatetraenoyl-CoA (C16:4) = ATP C10H12N5O13P3 + Coenzyme A + (6Z,9Z,12Z,15Z)-hexadecatetraenoate (C16:4)
